EC 2.4.1.201: alpha-1,6-mannosyl-glycoprotein 4-beta-N-acetylglucosaminyltransferase

Other names: GlcNAc-T VI; GnTVI; mannosyl-glycoprotein beta-1,4-N-acetylglucosaminyltransferase; N-acetylglucosaminyltransferase VI; N-glycosyl-oligosaccharide-glycoprotein N-acetylglucosaminyltransferase VI; uridine diphosphoacetylglucosamine-glycopeptide beta-1->4-acetylglucosaminyltransferase VI
Class: Transferases (EC 2.-.-.-) > Glycosyltransferases (EC 2.4.-.-) > Hexosyltransferases (EC 2.4.1.-)
Reaction catalysed:
- N(4)-{beta-D-GlcNAc-(1->2)-[beta-D-GlcNAc-(1->4)]-alpha-D-Man-(1->3)-[beta-D-GlcNAc-(1->2)-[beta-D-GlcNAc-(1->6)]-alpha-D-Man-(1->6)]-beta-D-Man-(1->4)-beta-D-GlcNAc-(1->4)-beta-D-GlcNAc}-L-asparaginyl-[protein] + UDP-N-acetyl-alpha-D-glucosamine = N(4)-{beta-D-GlcNAc-(1->2)-[beta-D-GlcNAc-(1->4)]-alpha-D-Man-(1->3)-[beta-D-GlcNAc-(1->2)-[beta-D-GlcNAc-(1->4)]-[beta-D-GlcNAc-(1->6)]-alpha-D-Man-(1->6)]-beta-D-Man-(1->4)-beta-D-GlcNAc-(1->4)-beta-D-GlcNAc}-L-asparaginyl-[protein] + UDP + H(+)
Rhea reactions: N(4)-{beta-D-GlcNAc-(1->2)-[beta-D-GlcNAc-(1->4)]-alpha-D-Man-(1->3)-[beta-D-GlcNAc-(1->2)-[beta-D-GlcNAc-(1->6)]-alpha-D-Man-(1->6)]-beta-D-Man-(1->4)-beta-D-GlcNAc-(1->4)-beta-D-GlcNAc}-L-asparaginyl-[protein] + UDP-N-acetyl-alpha-D-glucosamine = N(4)-{beta-D-GlcNAc-(1->2)-[beta-D-GlcNAc-(1->4)]-alpha-D-Man-(1->3)-[beta-D-GlcNAc-(1->2)-[beta-D-GlcNAc-(1->4)]-[beta-D-GlcNAc-(1->6)]-alpha-D-Man-(1->6)]-beta-D-Man-(1->4)-beta-D-GlcNAc-(1->4)-beta-D-GlcNAc}-L-asparaginyl-[protein] + UDP + H(+) (RHEA:19945)
Comments:
- The enzyme, characterized from hen oviduct membranes, participates in the processing of N-glycans in the Golgi apparatus.
- It transfers GlcNAc in beta1-4 linkage to a D-mannose residue that already has GlcNAc residues attached at positions 2 and 6 by beta linkages.
- No homologous enzyme appears to exist in mammals.
Cofactors recorded on its proteins: a divalent metal cation (1)
Pathways recorded on its proteins:
- Protein modification; protein glycosylation (1)

Swiss-Prot proteins (1 in 1 organisms):
- Gallus gallus (Chicken): MGAT4C (Q9DGD1)
